Relations of Homo sapiens EP400P1 in Comparative Toxicogenomics Database, through Pathway Commons
Gene-to-gene relations here were derived automatically, often by joining two papers through a shared chemical. They need not mean that one gene acts on the other.

EP400P1 is affected by Aflatoxin B2 alpha [PMID 30157460]; CGP 52608 [PMID 28238834]; FR900359 [PMID 37730182]; N,N-diethyl-m-toluamide [PMID 28991164]; aflatoxin B1 [PMID 30157460]; all-trans-retinoic acid [PMID 23724009]; aristolochic acid A [PMID 33212167]; benzo[a]pyrene [PMID 30157460]; bisphenol A [PMID 33670352]; calcitriol [PMID 16002434]; doxorubicin [PMID 29803840]; fipronil [PMID 28991164]; nickel atom [PMID 25583101]; sodium arsenite [PMID 28595984].
EP400P1 is in a complex with RORA.